Organism: Homo sapiens

Regulation collected from pathway and interaction resources:
1. GATA1 (Erythroid transcription factor) induces transcription of [this gene product] [TransmiR; PMID 23420868]

Target: hsa-miR-431*
Identifier: MIMAT0004757